Relations of Homo sapiens TBX21 in PhosphoSitePlus, through Pathway Commons

TBX21 has its phosphorylation controlled by ABL1 [PMID 21690296]; RPS6KA3 [PMID 27251275, 29133416].